A KEGG ortholog group

Functional classification:
* KEGG Orthology (KO) > Brite Hierarchies > Protein families: signaling and cellular processes > Prokaryotic defense system
* KEGG Orthology (KO) > Brite Hierarchies > RNA family > Non-coding RNAs
* Prokaryotic defense system > Toxin-antitoxin system (TA system) > Type I TA system > Ldr-Rdl
* Non-coding RNAs > Other prokaryotic RNA > Antisense regulator

This ortholog is sRNA antisense regulator of LdrA/B/C/D protein.
KEGG ortholog K18863
Symbol: rdlA_B_C_D

Genes in model organisms:
* Escherichia coli K-12 MG1655: rdlA, rdlB, rdlC, rdlD

References:
* Kawano M et al. Molecular characterization of long direct repeat (LDR) sequences expressing a stable mRNA encoding for a 35-amino-acid cell-killing peptide and a cis-encoded small antisense RNA in Escherichia coli. Mol Microbiol 45:333-49 (2002) doi:10.1046/j.1365-2958.2002.03042.x
